Organism: Homo sapiens
Source: miRTarBase
Content: experimentally tested microRNA to target interactions; genes are those of the organism named

Repressed targets with strong evidence (2):
- FOSL2 (FOS like 2, AP-1 transcription factor subunit): Luciferase reporter assay, Western blotting, qRT-PCR, Flow cytometry; PMID 33000177
- RAB23 (RAB23, member RAS oncogene family): PAR-CLIP, luciferasereporterassay, westernblotting, qrt-pcr; PMID 32856288

Weak evidence from HITS-CLIP, PMID 19536157 (5):
ABCF2 PGM2L1 PRKAB2 PYGO2 VHLL

Weak evidence from HITS-CLIP, PMID 22927820 (1):
HNRNPU

Weak evidence from HITS-CLIP, PMID 23313552 (6):
ASXL2, FAM151B, ALDH1A3, TMED10, TFRC, EBNA1BP2

Weak evidence from HITS-CLIP, PMID 23706177 (2):
CPA4, GSTO2

Weak evidence from HITS-CLIP, PMID 23824327 (2):
NAV2, IYD

Weak evidence from HITS-CLIP, PMID 27418678 (1):
GDE1

Weak evidence from PAR-CLIP, PMID 20371350 (2):
- MOCS3 (molybdenum cofactor synthesis 3)
- ZNF791 (zinc finger protein 791)

Weak evidence from PAR-CLIP, PMID 21572407 (2):
ARID5B DUSP1

Weak evidence from PAR-CLIP, PMID 22012620 (2):
TGIF1, YWHAE

Weak evidence from PAR-CLIP, PMID 22100165 (4):
- KCNJ10 (potassium inwardly rectifying channel subfamily J member 10)
- STAMBP (STAM binding protein)
- VAMP3 (vesicle associated membrane protein 3)
- ZC4H2 (zinc finger C4H2-type containing)

Weak evidence from PAR-CLIP, PMID 23446348 (3):
PSD3 TOR1B ZNF704

Weak evidence from PAR-CLIP, PMID 26701625 (3):
ACTG1 KMT2D POLE

Weak evidence from PAR-CLIP, PMID 27292025 (3):
RTCB FOXK2 TAPBP

microRNA: hsa-miR-597-3p
